Causal activity model. Organism: Danio rerio.

1. activity of cdx4 [genetic interaction, mutant phenotype: PMID 21466798]
   is causally upstream of or within heart formation [genetic interaction, mutant phenotype: PMID 21466798]
2. activity of cdx1a [genetic interaction: PMID 21466798]
   is causally upstream of or within heart formation [genetic interaction: PMID 21466798]

Gene products: cdx1a, cdx4

Model: Heart formation enabled by cdx4 Drer and cdx1 Drer.